CYC2 (SGD:S000005563)
Organism: Saccharomyces cerevisiae S288C
Type: Gene Ontology causal activity model

Annotated activities:
- CYC2 acts in cytochrome c-heme linkage [genetic interaction: PMID 16207709]
- CYC2 acts in mitochondrial membrane organization [mutant phenotype: PMID 11488609]
- CYC2 has oxidoreductase activity [direct assay: PMID 16207709]
Other statements:
- CYC2 (located in mitochondrial inner membrane) [direct assay: PMID 16207709]
- CYC2 (located in mitochondrion) [high throughput direct assay: PMID 16823961]